creatine biosynthesis

Organisms with evidence: Rattus norvegicus, Homo sapiens, Cylindrospermopsis raciborskii AWT205, Streptomyces sp. K01-0509
Source: MetaCyc

Identifier: GLYCGREAT-PWY
Synonyms: glycine degradation II; glycine degradation
Pathway class: Glycine Degradation; Amide, Amidine, Amine, and Polyamine Biosynthesis
Expected taxonomic range: Vertebrata
Key reactions: guanidinoacetate methyltransferase; L-arginine:glycine amidinotransferase

Steps:
1. L-arginine + glycine => L-ornithine + guanidinoacetate (EC 2.1.4.1; GLYCINE-AMIDINOTRANSFERASE-RXN)
   enzyme: L-arginine:glycine amidinotransferase [Rattus norvegicus], encoded by Gatm (P50442); inhibited by L-ornithine (competitive)
   enzyme: glycine amidinotransferase [Homo sapiens], encoded by GATM (P50440); located in cytosol, mitochondrion
   enzyme: glycine amidinotransferase [Cylindrospermopsis raciborskii AWT205], encoded by cyrA (B0LI36); inhibited by L-ornithine (competitive)
   enzyme: glycine amidinotransferase [Streptomyces sp. K01-0509], encoded by gdnJ (K4JFB7)
2. S-adenosyl-L-methionine + guanidinoacetate => H+ + S-adenosyl-L-homocysteine + creatine (EC 2.1.1.2; GUANIDINOACETATE-N-METHYLTRANSFERASE-RXN)
   enzyme: guanidinoacetate N-methyltransferase [Homo sapiens], encoded by GAMT (Q14353)
   enzyme: guanidinoacetate methyltransferase [Rattus norvegicus], encoded by Gamt (P10868); inhibited by 5,5'-dithio-bis-2-nitrobenzoate, iodoacetate, glutathione disulfide

Genes (6): Gatm, GATM, cyrA, gdnJ, GAMT, Gamt
